Left side:
- 2-oxohexanoate: CHEBI:35177; formula C6H9O3, charge -1; SMILES CCCCC(=O)C(=O)[O-]
- N(omega),N(omega)-dimethyl-L-arginine [Nω,Nω-dimethyl-L-argininium(1+)]: CHEBI:58326; formula C8H19N4O2, charge 1; SMILES CN(C)C(=[NH2+])NCCC[C@H]([NH3+])C(=O)[O-]
Right side:
- L-2-aminohexanoate [L-2-aminohexanoic acid zwitterion]: CHEBI:58455; formula C6H13NO2, charge 0; SMILES CCCC[C@H]([NH3+])C(=O)[O-]
- 5-(3,3-dimethylguanidino)-2-oxopentanoate: CHEBI:197301; formula C8H15N3O3, charge 0; SMILES CN(C)C(=[NH2+])NCCCC(=O)C(=O)[O-]
Reaction SMILES (left to right): CCCCC(=O)C(=O)[O-].CN(C)C(=[NH2+])NCCC[C@H]([NH3+])C(=O)[O-]>>CCCC[C@H]([NH3+])C(=O)[O-].CN(C)C(=[NH2+])NCCCC(=O)C(=O)[O-]
Status: approved, chemically balanced.

Enzymes curated in Swiss-Prot (5 proteins, 5 organisms):
- Rattus norvegicus (Rat): Agxt2, Alanine--glyoxylate aminotransferase 2, mitochondrial (Q64565; experimental; PMID:2123486)
- Bos taurus (Bovine): AGXT2, Alanine--glyoxylate aminotransferase 2, mitochondrial (Q17QF0; by similarity)
- Homo sapiens (Human): AGXT2, Alanine--glyoxylate aminotransferase 2, mitochondrial (Q9BYV1; by similarity)
- Mus musculus (Mouse): Agxt2, Alanine--glyoxylate aminotransferase 2, mitochondrial (Q3UEG6; by similarity)
- Pongo abelii (Sumatran orangutan) (Pongo pygmaeus abelii): AGXT2, Alanine--glyoxylate aminotransferase 2, mitochondrial (Q5RFA3; by similarity)

Literature: PMID:2123486

These participants make up RHEA:77363: 2-oxohexanoate + N(omega),N(omega)-dimethyl-L-arginine = L-2-aminohexanoate + 5-(3,3-dimethylguanidino)-2-oxopentanoate
